Reaction: (2Z,4E)-2-aminomuconate + H2O = NH4(+) + 4-oxalocrotonate
Mass and charge balanced.

The same reaction in each source database:
- ModelSEED: H2O + o-Aminomuconate = NH3 + 4-Oxalocrotonate

Names: 2-aminomuconate aminohydrolase; R03887; 2-aminomuconate deaminase
EC numbers: 3.5.99.5 (2-aminomuconate deaminase)
Source identifiers: ModelSEED rxn02743
MetaNetX MNXR148441
